Drug metabolism in Homo sapiens (part 3 of 4)
Subsystem of Recon3D, a genome-scale metabolic model of Homo sapiens, version 3.01. It holds 573 reactions and 55 genes.

reaction | equation | compartment | EC | gene rule | PMID
CRVSM23tev: exit of cerivastatin-M23 into hepatic vein | cerivastatin-M23 [cytosol] <=> cerivastatin-M23 [extracellular space] | several | - | - | 10976657
PROFVStev: exit of des-isoproylpropionic-acid-fluvastatin into hepatic vein | des-isoproylpropionic-acid-fluvastatin [cytosol] <=> des-isoproylpropionic-acid-fluvastatin [extracellular space] | several | - | - | 8104114, 11368292
S3MEACMPtev: efflux of sulphate-conjugate-3-methoxy-acetaminophen into hepatic vein | H2O [cytosol] + ATP [cytosol] + sulphate-conjugate-3-methoxy-acetaminophen [cytosol] => H+ [cytosol] + ADP [cytosol] + Orthophosphate [cytosol] + sulphate-conjugate-3-methoxy-acetaminophen [extracellular space] | several | - | - | 1026559, 11215692
3MEACMPitr | 3-methoxy-acetaminophen [cytosol] <=> 3-methoxy-acetaminophen [endoplasmic reticulum] | several | - | - | -
CRVS1tev: exit of cerivastatin-M1 into hepatic vein | cerivastatin-M1 [cytosol] <=> cerivastatin-M1 [extracellular space] | several | - | - | 10976657
CRVSM1teb: efflux of cerivastatin-M1 into bile | H2O [cytosol] + ATP [cytosol] + cerivastatin-M1 [cytosol] => H+ [cytosol] + ADP [cytosol] + Orthophosphate [cytosol] + cerivastatin-M1 [extracellular space] | several | - | ABCG2 | -
CRVS1M24hc: hydroxylation of cerivastatin-M1 to M24 in hepatocytes | Oxygen + H+ + NADPH + cerivastatin-M1 => H2O + NADP+ + cerivastatin-M24 | endoplasmic reticulum | 1.14.14.1, 1.14.13.- | CYP2C8 or CYP3A4 | 10976657, 12433802, 9172950, 20739906, 9804052, 11129127
CVM1GLUChc: glucuronidation of cerivastatin-M1 | Uridine-5'-Diphosphate-Glucuronate + cerivastatin-M1 => H+ + Uridine Diphosphate + cerivastatin-M1-glucuronide | endoplasmic reticulum | 2.4.1.17 | UGT1A1 or UGT1A3 | 9172950, 11950779, 15801541
CRVSM1hr: beta-glucuronidase of cerivastatin-M1-glucuronide to M1 form | H2O + cerivastatin-M1-glucuronide => D-Glucuronate + cerivastatin-M1 | endoplasmic reticulum | 3.2.1.31 | GUSB | 9172950, 11950779, 15801541
CRVSM23hc: hydroxylation of cerivastatin to M23 in hepatocytes | Oxygen + H+ + NADPH + cerivastatin => H2O + NADP+ + cerivastatin-M23 | endoplasmic reticulum | 1.14.14.1 | CYP2C8 | 12433802, 9172950, 10976657, 20739906, 9804052, 11129127
CVM23GLUChc: glucuronidation of cerivastatin-M23 | Uridine-5'-Diphosphate-Glucuronate + cerivastatin-M23 => H+ + Uridine Diphosphate + cerivastatin-M23-glucuronide | endoplasmic reticulum | 2.4.1.17 | UGT1A1 or UGT1A3 | 9172950, 11950779, 15801541
CRVSM23hr: beta-glucuronidase of cerivastatin-M23-glucuronide to M23 form | H2O + cerivastatin-M23-glucuronide => D-Glucuronate + cerivastatin-M23 | endoplasmic reticulum | 3.2.1.31 | GUSB | 9172950, 11950779, 15801541
FVStu: uptake of fluvastatin by enterocytes | Bicarbonate [cytosol] + fluvastatin [extracellular space] <=> Bicarbonate [extracellular space] + fluvastatin [cytosol] | several | - | SLCO2B1 | -
FVSteb: efflux of fluvastatin into bile for excretion into faeces | H2O [cytosol] + ATP [cytosol] + fluvastatin [cytosol] => H+ [cytosol] + ADP [cytosol] + Orthophosphate [cytosol] + fluvastatin [extracellular space] | several | - | - | 16046661, 16026004, 11368292
FVStep: efflux of fluvastatin from enterocytes into portal blood | fluvastatin [cytosol] <=> fluvastatin [extracellular space] | several | - | - | 11368292
THRFVShc: threo isomer formation of fluvastatin | fluvastatin => threo-isomer of fluvastain | cytosol | - | - | 8104114
THRFVStev: exit of threo-isomer of fluvastain into hepatic vein for excretion in urine | threo-isomer of fluvastain [cytosol] <=> threo-isomer of fluvastain [extracellular space] | several | - | - | 8104114, 11368292
FVSitx | fluvastatin [cytosol] <=> fluvastatin [peroxisome] | several | - | - | -
DEOXFVShc: formation of deoxy-fluvastatin-dinor | NAD+ + CoA + H2O + fluvastatin => H+ + NADH + Acetyl Coenzyme A + Hydrogen Peroxide + deoxy-fluvastatin-dinor | peroxisome | 1.3.3.6, 4.2.1.17, 1.1.1.35, 2.3.1.16 | ACOX1 or EHHADH or HSD17B4 or ACAA1 | 9804052, 8104114
DEOXFVSitx | deoxy-fluvastatin-dinor [cytosol] <=> deoxy-fluvastatin-dinor [peroxisome] | several | - | - | -
FVSCOAhc | ATP + CoA + fluvastatin => AMP + Diphosphate + fluvastatin-CoA form | cytosol | - | - | -
FVSCOAitx | fluvastatin-CoA form [cytosol] <=> fluvastatin-CoA form [peroxisome] | several | - | - | -
PROFVSCOAhc: beta oxidation (4 cycles) & CYP oxidation of fluvastatin-CoA to des-isoproylpropionic-acid-fluvastatin-CoA in hepatocytes | 4 NAD+ + 4 CoA + 2 Oxygen + NADPH + fluvastatin-CoA form => 4 H+ + 4 NADH + 4 Acetyl Coenzyme A + 2 Hydrogen Peroxide + 2 H2O + NADP+ + des-isoproylpropionic-acid-fluvastatin-CoA | peroxisome | 1.3.3.6, 4.2.1.17, 1.1.1.35, 2.3.1.16, 1.14.13.- | ACOX1 or EHHADH or HSD17B4 or ACAA1 or CYP2C9 | 9804052, 8104114
PROFVSCOAitx | des-isoproylpropionic-acid-fluvastatin-CoA [peroxisome] <=> des-isoproylpropionic-acid-fluvastatin-CoA [cytosol] | several | - | - | -
FVSitr | fluvastatin [cytosol] <=> fluvastatin [endoplasmic reticulum] | several | - | - | -
5OHFVShc: oxidation of fluvastatin to 5-hydroxy-fluvastatin in hepatocytes | Oxygen + H+ + NADPH + fluvastatin => H2O + NADP+ + 5-hydroxy-fluvastatin | endoplasmic reticulum | 1.14.13.-, 1.14.14.1 | CYP2C9 or CYP3A4 or CYP2C8 or CYP2D6 | 10064574, 11368292, 8104114, 9804052
5OHFVSGLUhc: glucuronidation of 5-hydroxy-fluvastatin | Uridine-5'-Diphosphate-Glucuronate + 5-hydroxy-fluvastatin => H+ + Uridine Diphosphate + 5-hydroxy-fluvastatin-glucuronide | endoplasmic reticulum | - | - | 8104114
5OHFVSGLUitr | 5-hydroxy-fluvastatin-glucuronide [cytosol] <=> 5-hydroxy-fluvastatin-glucuronide [endoplasmic reticulum] | several | - | - | -
6OHFVSGLUhc: glucuronidation of 6-hydroxy-fluvastatin | Uridine-5'-Diphosphate-Glucuronate + 5-hydroxy-fluvastatin => H+ + Uridine Diphosphate + 6-hydroxy-fluvastatin-glucuronide | endoplasmic reticulum | - | - | 8104114
6OHFVSGLUitr | 6-hydroxy-fluvastatin-glucuronide [cytosol] <=> 6-hydroxy-fluvastatin-glucuronide [endoplasmic reticulum] | several | - | - | -
5OHFVSitr | 5-hydroxy-fluvastatin [endoplasmic reticulum] <=> 5-hydroxy-fluvastatin [cytosol] | several | - | - | -
5OHFVSteb: efflux of 5-hydroxy-fluvastatin into bile for excretion into faeces | H2O [cytosol] + ATP [cytosol] + 5-hydroxy-fluvastatin [cytosol] => H+ [cytosol] + ADP [cytosol] + Orthophosphate [cytosol] + 5-hydroxy-fluvastatin [extracellular space] | several | - | - | 16046661, 16026004, 11368292
6OHFVShc: oxidation of fluvastatin to 6-hydroxy-fluvastatin in hepatocytes | Oxygen + H+ + NADPH + fluvastatin => H2O + NADP+ + 6-hydroxy-fluvastatin | endoplasmic reticulum | 1.14.13.- | CYP2C9 | 10064574, 11368292, 8104114, 9804052
6OHFVSitr | 6-hydroxy-fluvastatin [cytosol] <=> 6-hydroxy-fluvastatin [endoplasmic reticulum] | several | - | - | -
FVSGLUChc: glucuronidation of fluvastatin | Uridine-5'-Diphosphate-Glucuronate + fluvastatin => H+ + Uridine Diphosphate + fluvstatin-glucuronide | endoplasmic reticulum | - | - | 15801541, 11950779, 8104114
TLACFVShc: spontaneous conversion of glucuronide to trans-lactone-fluvastatin in hepatocytes | fluvstatin-glucuronide => D-Glucuronate + trans-lactone-fluvastatin | endoplasmic reticulum | - | - | 15801541, 11950779, 8104114
FVShc: hydrolysis of lactone to fluvastatin in hepatocytes | H2O + trans-lactone-fluvastatin => fluvastatin | endoplasmic reticulum | - | - | 15801541, 11950779, 8104114
TLACFVSitr | trans-lactone-fluvastatin [endoplasmic reticulum] <=> trans-lactone-fluvastatin [cytosol] | several | - | - | -
TLACFVStev: exit of trans-lactone-fluvastatin into hepatic vein for excretion in urine | trans-lactone-fluvastatin [cytosol] <=> trans-lactone-fluvastatin [extracellular space] | several | - | - | 8104114, 11368292
PTVSTtu: uptake of pitavastatin by enterocytes | Bicarbonate [cytosol] + pitavastatin [extracellular space] <=> Bicarbonate [extracellular space] + pitavastatin [cytosol] | several | - | SLCO1A2 or SLCO2B1 | -
PVSOATPtu: uptake of pravastatin by enterocytes | Bicarbonate [cytosol] + pravastatin [extracellular space] <=> Bicarbonate [extracellular space] + pravastatin [cytosol] | several | - | SLCO2B1 | 12724351
RSVtu: uptake of rosuvastatin by enterocytes | Bicarbonate [cytosol] + rosuvastatin [extracellular space] <=> Bicarbonate [extracellular space] + rosuvastatin [cytosol] | several | - | SLCO1A2 or SLCO2B1 | -
SMVthep: uptake of simvastatin by hepatocytes | Bicarbonate [cytosol] + simvastatin lactone form [extracellular space] <=> Bicarbonate [extracellular space] + simvastatin lactone form [cytosol] | several | - | SLCO1B1 | 21245207, 19785645, 21942630, 21436344, 9334206
SMVtu: efflux of simvastatin by P-gp from the enterocytes into lumen | H2O [cytosol] + ATP [cytosol] + simvastatin lactone form [cytosol] => H+ [cytosol] + ADP [cytosol] + Orthophosphate [cytosol] + simvastatin lactone form [extracellular space] | several | 3.6.3.44 | ABCB1 | 15616150
SMVtv: uptake of simvastatin by enterocytes | simvastatin lactone form [extracellular space] <=> simvastatin lactone form [cytosol] | several | - | - | 16714062
SMVHYDROhep: conversion of simvastatin pro-drug to active form | H2O + simvastatin lactone form => H+ + simvastatin dihydroxy acid form | cytosol | 3.1.1.2 | PON3 | 1976071, 9321523, 1971563, 11950779
SMVACIDATPteb: efflux of simvastatin dihydroxy acid form into bile | H2O [cytosol] + ATP [cytosol] + simvastatin dihydroxy acid form [cytosol] => H+ [cytosol] + ADP [cytosol] + Orthophosphate [cytosol] + simvastatin dihydroxy acid form [extracellular space] | several | - | ABCB1 | 19482594, 16321621, 15497697
SMVACIDtev: efflux of simvastatin dihydroxy acid form into hepatic vein | simvastatin dihydroxy acid form [cytosol] <=> simvastatin dihydroxy acid form [extracellular space] | several | - | - | 1971563
SMVLAChep: conversion of open acid form to lactone form of simvastatin | ATP + simvastatin dihydroxy acid form => AMP + Diphosphate + simvastatin lactone form | cytosol | - | - | 11950779
SMVitr | simvastatin lactone form [cytosol] <=> simvastatin lactone form [endoplasmic reticulum] | several | - | - | -
35DSMVhep: formation of 3,5-dihydrodoil simvastatin | Oxygen + H+ + NADPH + simvastatin lactone form => H2O + NADP+ + 3',5'-dihydrodiol-simvastatin-lactone form | endoplasmic reticulum | 1.14.13.-, 1.14.14.1 | CYP3A4 or CYP3A5 or CYP2C8 or CYP2D6 | 9321523
35DSMVitr | 3',5'-dihydrodiol-simvastatin-lactone form [endoplasmic reticulum] <=> 3',5'-dihydrodiol-simvastatin-lactone form [cytosol] | several | - | - | -
35DSMVteb: efflux of 3,5-dihydrodiol-simvastatin-lactone form into bile | H2O [cytosol] + ATP [cytosol] + 3',5'-dihydrodiol-simvastatin-lactone form [cytosol] => H+ [cytosol] + ADP [cytosol] + Orthophosphate [cytosol] + 3',5'-dihydrodiol-simvastatin-lactone form [extracellular space] | several | - | - | 19482594, 16321621, 15497697
6HSMVhep: oxidation of simvastatin to 6-beta-hydroxy simvastatin | Oxygen + H+ + NADPH + simvastatin lactone form => H2O + NADP+ + 6'-beta-hydroxy simvastatin lactone | endoplasmic reticulum | 1.14.13.-, 1.14.14.1 | CYP3A4 or CYP3A5 or CYP2C8 or CYP2D6 | 9321523, 9804052, 1976071, 1971563, 15998357, 9217719, 16388406, 20962060
3HSMVhep: acid catalyzed rearrangement of 6-beta-hydroxy-simvastatin to 3-hydroxy simvastatin | 6'-beta-hydroxy simvastatin lactone => 3'-hydroxy-simvastatin-lactone form | endoplasmic reticulum | 1.14.13.-, 1.14.14.1 | CYP3A4 or CYP3A5 or CYP2C8 or CYP2D6 | 9321523, 9804052, 1976071, 1971563, 15998357, 9217719, 16388406, 20962060
3HSMVitr | 3'-hydroxy-simvastatin-lactone form [endoplasmic reticulum] <=> 3'-hydroxy-simvastatin-lactone form [cytosol] | several | - | - | -
3HSMVACIDhep: conversion of 3-hydroxy simvastatin lactone to acid form | H2O + 3'-hydroxy-simvastatin-lactone form => H+ + 3'-hydroxy-simvastatin-acid form | cytosol | 3.1.1.2 | PON3 | 1976071, 9321523
3HSMVACIDteb: efflux of 3-hydroxy-simvastatin-acid form into bile | H2O [cytosol] + ATP [cytosol] + 3'-hydroxy-simvastatin-acid form [cytosol] => H+ [cytosol] + ADP [cytosol] + Orthophosphate [cytosol] + 3'-hydroxy-simvastatin-acid form [extracellular space] | several | - | - | 19482594, 16321621, 15497697
6HSMVitr | 6'-beta-hydroxy simvastatin lactone [endoplasmic reticulum] <=> 6'-beta-hydroxy simvastatin lactone [cytosol] | several | - | - | -
6HSMVACIDhep: conversion of 6-beta-hydroxy simvastatin lactone to acid form | H2O + 6'-beta-hydroxy simvastatin lactone => H+ + 6'-beta-hydroxy simvastatin acid | cytosol | 3.1.1.2 | PON3 | 1976071, 9321523
6HSMVACIDteb: efflux of 6-beta-hydroxy simvastatin acid into bile | H2O [cytosol] + ATP [cytosol] + 6'-beta-hydroxy simvastatin acid [cytosol] => H+ [cytosol] + ADP [cytosol] + Orthophosphate [cytosol] + 6'-beta-hydroxy simvastatin acid [extracellular space] | several | - | - | 19482594, 16321621, 15497697
6MSMVhep: oxidation of simvastatin to 6-exomethylene lactone form | Oxygen + H+ + NADPH + simvastatin lactone form => 2 H2O + NADP+ + 6'-exomethylene-simvastatin-lactone form | endoplasmic reticulum | 1.14.13.-, 1.14.14.1 | CYP3A4 or CYP3A5 or CYP2C8 or CYP2D6 | 9321523, 9804052, 1976071, 1971563, 15998357, 9217719, 16388406, 20962060
6CSMVhep: oxidation of 6-exomethylene simvastatin to 6-beta-hydroxy carboxy simvastatin lactone form | 2 Oxygen + NADPH + 6'-exomethylene-simvastatin-lactone form => NADP+ + Hydrogen Peroxide + 6'-beta-carboxy-simvastatin-lactone form | endoplasmic reticulum | 1.14.13.-, 1.14.14.1 | CYP3A4 or CYP3A5 or CYP2C8 or CYP2D6 | 9321523, 9804052, 1976071, 1971563, 15998357, 9217719, 16388406, 20962060
6CSMVitr | 6'-beta-carboxy-simvastatin-lactone form [cytosol] <=> 6'-beta-carboxy-simvastatin-lactone form [endoplasmic reticulum] | several | - | - | -
6HMSMVhep: oxidation of 6-exomethylene simvastatin to 6-beta-hydroxy methyl simvastatin | H2O + Oxygen + H+ + NADPH + 6'-exomethylene-simvastatin-lactone form => NADP+ + Hydrogen Peroxide + 6'-beta-hydroxy-methyl-simvastatin-lactone form | endoplasmic reticulum | 1.14.13.-, 1.14.14.1 | CYP3A4 or CYP3A5 or CYP2C8 or CYP2D6 | 9321523, 9804052, 1976071, 1971563, 15998357, 9217719, 16388406, 20962060
6HMSMVitr | 6'-beta-hydroxy-methyl-simvastatin-lactone form [cytosol] <=> 6'-beta-hydroxy-methyl-simvastatin-lactone form [endoplasmic reticulum] | several | - | - | -
SMVACIDitr | simvastatin dihydroxy acid form [cytosol] <=> simvastatin dihydroxy acid form [endoplasmic reticulum] | several | - | - | -
SMVGLUChep: glucuronidation of the open acid form of simvastatin | Uridine-5'-Diphosphate-Glucuronate + simvastatin dihydroxy acid form => Uridine Diphosphate + simvastatin-acyl-glucuronide | endoplasmic reticulum | 2.4.1.17 | UGT1A1 or UGT1A3 | 11950779
SMVACIDhep: beta-glucuronidation of simvastatin-acyl-glucuronide to simvastatin dihydroxy acid form | H2O + simvastatin-acyl-glucuronide => H+ + D-Glucuronate + simvastatin dihydroxy acid form | endoplasmic reticulum | 3.2.1.31 | GUSB | 11950779
SMVGLUCLAChep: spontaneous conversion of glucuronide to lactone form of simvastatin | simvastatin-acyl-glucuronide => D-Glucuronate + simvastatin lactone form | endoplasmic reticulum | - | - | 11950779
RSVATPtu: efflux of rosuvastatin by BCRP from the enterocytes into lumen | H2O [cytosol] + ATP [cytosol] + rosuvastatin [cytosol] => H+ [cytosol] + ADP [cytosol] + Orthophosphate [cytosol] + rosuvastatin [extracellular space] | several | - | ABCG2 | 23140240
RSVtev: exit of rosuvastatin into hepatic vein | rosuvastatin [cytosol] <=> rosuvastatin [extracellular space] | several | - | - | 11256847, 14693307
RSVitr | rosuvastatin [cytosol] <=> rosuvastatin [endoplasmic reticulum] | several | - | - | -
RSVGLUChc: glucuronidation of rosuvastatin in hepatocytes | 2 Uridine-5'-Diphosphate-Glucuronate + rosuvastatin => 2 Uridine Diphosphate + rosuvastatin-glucuronide | endoplasmic reticulum | - | - | 14693307, 11256847, 22108655
RSVLAChv: spontaneous conversion to rosuvastatin-5S-lactone in hepatocytes | rosuvastatin-glucuronide => 2 D-Glucuronate + rosuvastatin-5S-lactone | endoplasmic reticulum | - | - | 14693307, 11256847, 22108655, 11950779, 15801541
RSVLACitr | rosuvastatin-5S-lactone [cytosol] <=> rosuvastatin-5S-lactone [endoplasmic reticulum] | several | - | - | -
RSVhc: beta-glucuronidase of rosuvastatin-glucuronide in hepatocytes | 2 H2O + rosuvastatin-glucuronide => 2 H+ + 2 D-Glucuronate + rosuvastatin | endoplasmic reticulum | - | - | 14693307, 11256847, 22108655, 11950779, 15801541
3ISPVShc: isomerization of pravastatin to 3-alpha-iso-pravastatin in hepatocytes | pravastatin => 3-alpha-iso-pravastatin | cytosol | - | - | 9929499, 1680649, 11192473, 9804052
6EPVShc: isomerization of pravastatin to 6-epi-pravastatin in hepatocytes | pravastatin => 6-epipravastatin | cytosol | - | - | 9929499, 1680649, 11192473, 9804052
PVSATPtu: pravastatin efflux into lumen for excretion into feces | H2O [cytosol] + ATP [cytosol] + pravastatin [cytosol] => H+ [cytosol] + ADP [cytosol] + Orthophosphate [cytosol] + pravastatin [extracellular space] | several | - | ABCC2 or ABCG2 | 17177112
PVSHtu: uptake of pravastatin by enterocytes via proton coupled mechanism | H+ [extracellular space] + pravastatin [extracellular space] <=> H+ [cytosol] + pravastatin [cytosol] | several | - | - | 11192473, 1680649
PVStep: pravastatin exit into portal blood | pravastatin [cytosol] <=> pravastatin [extracellular space] | several | - | - | 11192473
PVSitr | pravastatin [cytosol] <=> pravastatin [endoplasmic reticulum] | several | - | - | -
35DHPVShc: conversion of pravastatin to 3-alpha-5-beta-dihydroxy pravastatin in entercoytes | 2 Oxygen + H+ + 2 NADPH + pravastatin => 2 H2O + 2 NADP+ + 3'-alpha,5'beta-dihydroxy-pravastatin / 3'-alpha5'beta6'beta-trihydroxy pravastatin | endoplasmic reticulum | 1.14.13.- | CYP3A4 | 9929499, 1680649, 9804052, 11192473
3HPVShc: oxidation of pravastatin to 3-hydroxy pravastatin in hepatocytes | Oxygen + H+ + NADPH + pravastatin => H2O + NADP+ + 3'-S-hydroxy-pravastatin | endoplasmic reticulum | 1.14.13.-, 1.14.13.30 | CYP3A4 or (CYP4F3 or CYP4F2) | 9929499, 1680649, 9804052, 11192473
PVSGLUChc: glucuronidation of pravastatin in hepatocytes | Uridine-5'-Diphosphate-Glucuronate + pravastatin => H+ + Uridine Diphosphate + pravastatin glucuronide | endoplasmic reticulum | - | - | 1680649, 11950779
PVSGLUCitr | pravastatin glucuronide [endoplasmic reticulum] <=> pravastatin glucuronide [cytosol] | several | - | - | -
PVSGLUCteb: efflux of pravastatin glucuronide into bile | H2O [cytosol] + ATP [cytosol] + pravastatin glucuronide [cytosol] => H+ [cytosol] + ADP [cytosol] + Orthophosphate [cytosol] + pravastatin glucuronide [extracellular space] | several | - | ABCC2 or ABCG2 or ABCB11 | 16714062, 17177112
PVSGLUCtev: exit of pravastatin glucuronide into hepatic vein | pravastatin glucuronide [cytosol] <=> pravastatin glucuronide [extracellular space] | several | - | - | 1680649, 11192473, 9804052, 16714062, 18563955
TRIPVShc: formation of triol metabolite of pravastatin in hepatocytes | 2 Oxygen + 2 H+ + 2 NADPH + pravastatin => 2 NADP+ + Hydrogen Peroxide + triol metabolite of pravastatin | endoplasmic reticulum | 1.14.13.- | CYP3A4 | 9929499, 1680649, 9804052, 11192474
56DHPVShc: oxidation of triol metabolite to 3-keto-5,6,-dihydroxy-pravastatin in hepatocytes | Oxygen + H+ + NADPH + triol metabolite of pravastatin => 2 H2O + NADP+ + 3-keto-5,6,-dihydroxy-pravastatin | endoplasmic reticulum | 1.14.13.- | CYP3A4 | 9929499, 1680649, 9804052, 11192474
56DHPVSitr | 3-keto-5,6,-dihydroxy-pravastatin [endoplasmic reticulum] <=> 3-keto-5,6,-dihydroxy-pravastatin [cytosol] | several | - | - | -
56DHPVSteb: efflux of 3-keto-5,6,-dihydroxy-pravastatin into bile | H2O [cytosol] + ATP [cytosol] + 3-keto-5,6,-dihydroxy-pravastatin [cytosol] => H+ [cytosol] + ADP [cytosol] + Orthophosphate [cytosol] + 3-keto-5,6,-dihydroxy-pravastatin [extracellular space] | several | - | ABCC2 or ABCG2 or ABCB11 | 16714062, 17177112
56DHPVStev: exit of 3-keto-5,6,-dihydroxy-pravastatin into hepatic vein | 3-keto-5,6,-dihydroxy-pravastatin [cytosol] <=> 3-keto-5,6,-dihydroxy-pravastatin [extracellular space] | several | - | - | 1680649, 11192473, 9804052, 16714062, 18563955
TRIPVSitr | triol metabolite of pravastatin [endoplasmic reticulum] <=> triol metabolite of pravastatin [cytosol] | several | - | - | -
TRIPVSteb: efflux of triol metabolite of pravastatin into bile | H2O [cytosol] + ATP [cytosol] + triol metabolite of pravastatin [cytosol] => H+ [cytosol] + ADP [cytosol] + Orthophosphate [cytosol] + triol metabolite of pravastatin [extracellular space] | several | - | ABCC2 or ABCG2 or ABCB11 | 16714062, 17177112
TRIPVStev: exit of triol metabolite of pravastatin into hepatic vein | triol metabolite of pravastatin [cytosol] <=> triol metabolite of pravastatin [extracellular space] | several | - | - | 1680649, 11192473, 9804052, 16714062, 18563955
PTVSTATPtu: efflux of pitavastatin by BCRP from the enterocytes into lumen | H2O [cytosol] + ATP [cytosol] + pitavastatin [cytosol] => H+ [cytosol] + ADP [cytosol] + Orthophosphate [cytosol] + pitavastatin [extracellular space] | several | - | ABCG2 | 23140240
PTVSTtep: efflux of pitavastatin from enterocytes into portal blood | pitavastatin [cytosol] <=> pitavastatin [extracellular space] | several | - | - | 17721009, 17657716, 17086094
PTVSTitr | pitavastatin [cytosol] <=> pitavastatin [endoplasmic reticulum] | several | - | - | -
PTVSTGLUChc: glucuronidation of pitavastatin in hepatocytes | 2 Uridine-5'-Diphosphate-Glucuronate + pitavastatin => 2 Uridine Diphosphate + pitavastatin-glucuronide | endoplasmic reticulum | 2.4.1.17 | UGT1A1 or UGT1A3 or UGT2B7 or UGT1A4 or UGT1A6 | 12519692, 15801541, 11950779
PTVSTLAChc: spontaneous conversion of glucuronide to lactone form of pitavastatin in hepatocytes | pitavastatin-glucuronide => 2 D-Glucuronate + pitavastatin-lactone | endoplasmic reticulum | - | - | 12519692, 15801541, 11950779
PTVSThc: hydrolysis of latone to free acid form of pitavastatin in hepatocytes | 2 H2O + pitavastatin-lactone => 2 H+ + pitavastatin | endoplasmic reticulum | 3.1.1.2 | PON3 | 12519692, 15801541, 11950779
PTVSTM13hr: oxidation of pitavastatin to pitavastatin-M13 in hepatocytes | 2 Oxygen + H+ + NADPH + pitavastatin => NADP+ + Hydrogen Peroxide + pitavastatin-M13 | endoplasmic reticulum | 1.14.13.-, 1.14.14.1 | CYP2C9 or CYP2C8 | 12519692, 10077432
PTVSTM13itr | pitavastatin-M13 [endoplasmic reticulum] <=> pitavastatin-M13 [cytosol] | several | - | - | -
PTVSTM13te | pitavastatin-M13 [cytosol] <=> pitavastatin-M13 [extracellular space] | several | - | - | -
PTVSTM3hc: oxidation of pitavastatin to pitavastatin-M3 in hepatocytes | Oxygen + pitavastatin => 2 H2O + pitavastatin-M3 | endoplasmic reticulum | 1.14.13.- | CYP3A4 | 12519692, 10077432
PTVSTM3itr | pitavastatin-M3 [cytosol] <=> pitavastatin-M3 [endoplasmic reticulum] | several | - | - | -
PTVSTLACitr | pitavastatin-lactone [endoplasmic reticulum] <=> pitavastatin-lactone [cytosol] | several | - | - | -
PTVSTLACtev: exit of pravastatin-lactone into hepatic vein | pitavastatin-lactone [cytosol] <=> pitavastatin-lactone [extracellular space] | several | - | - | 12519692, 22356292
TMDOATthc: uptake of torasemide into hepatocytes via OAT1 | 2-Oxoglutarate [cytosol] + Sodium [extracellular space] + Torasemide [extracellular space] <=> Sodium [cytosol] + 2-Oxoglutarate [extracellular space] + Torasemide [cytosol] | several | - | SLC22A6 | 15039295, 16934049, 15592327, 10919840
TMDtd: uptake of torasemide into enterocytes via diffusion | Torasemide [extracellular space] <=> Torasemide [cytosol] | several | - | - | -
TMDitr | Torasemide [cytosol] <=> Torasemide [endoplasmic reticulum] | several | - | - | -
TMDM1hr: tolyl methylhydroxylation of torasemide in hepatocytes | Oxygen + H+ + NADPH + Torasemide => H2O + NADP+ + Torasemide-M1 | endoplasmic reticulum | 1.14.13.- | CYP2C9 | 7891318, 9474471, 15592327, 16969365, 19442083
TMDM5hr: oxidation of torasemide-M1 to M5 in hepatocytes | Oxygen + Torasemide-M1 => H2O + H+ + Torasemide-M5 | endoplasmic reticulum | 1.14.13.- | CYP2C9 | 7891318, 9474471, 15592327, 16969365, 19442083
TMDM5itr | Torasemide-M5 [cytosol] <=> Torasemide-M5 [endoplasmic reticulum] | several | - | - | -
TMDM1itr | Torasemide-M1 [endoplasmic reticulum] <=> Torasemide-M1 [cytosol] | several | - | - | -
TMDM3hr: hydroxylation of torasemide to torasemide-M3 in hepatocytes | Oxygen + H+ + NADPH + Torasemide => H2O + NADP+ + Torasemide-M3 | endoplasmic reticulum | - | - | 7891318, 9474471, 15592327, 16969365, 19442083
TMDM3itr | Torasemide-M3 [cytosol] <=> Torasemide-M3 [endoplasmic reticulum] | several | - | - | -
LSTNtu: efflux of losartan by P-gp from the enterocytes into lumen | H2O [cytosol] + ATP [cytosol] + Losartan [cytosol] => H+ [cytosol] + ADP [cytosol] + Orthophosphate [cytosol] + Losartan [extracellular space] | several | 3.6.3.44 | ABCB1 | 20103563
LSTNtd: uptake of losartan via diffusion into enterocytes | Losartan [extracellular space] <=> Losartan [cytosol] | several | - | - | 10725273, 18824524
LSTNitr | Losartan [cytosol] <=> Losartan [endoplasmic reticulum] | several | - | - | -
LST4EXPhr: oxidation of losartan to active metabolite EXP3174 (M6) in hepatocytes | Oxygen + Losartan => H2O + H+ + Losartan-E3174/ losartan-M6 | endoplasmic reticulum | 1.14.13.- | CYP2C9 or CYP3A4 | 16029066, 7736913, 1352222, 8529329, 7736926, 11408373
LSTNM4hr: glucuronidation of losartan-M6 to losartan-M4 in hepatocytes | Uridine-5'-Diphosphate-Glucuronate + Losartan-E3174/ losartan-M6 => Uridine Diphosphate + Losartan-M4 (glucuronide derivative) | endoplasmic reticulum | - | - | 16029066, 1352222, 18378273
LSTNM4itr | Losartan-M4 (glucuronide derivative) [cytosol] <=> Losartan-M4 (glucuronide derivative) [endoplasmic reticulum] | several | - | - | -
LST4EXPitr | Losartan-E3174/ losartan-M6 [endoplasmic reticulum] <=> Losartan-E3174/ losartan-M6 [cytosol] | several | - | - | -
LSTN1GLUChr: formation of losartan-N1-glucuronide in hepatocytes | Uridine-5'-Diphosphate-Glucuronate + Losartan => Uridine Diphosphate + Losartan-N1-glucuronide | endoplasmic reticulum | 2.4.1.17 | UGT1A10 | 18378273
LSTN1GLUCitr | Losartan-N1-glucuronide [cytosol] <=> Losartan-N1-glucuronide [endoplasmic reticulum] | several | - | - | -
LSTNM1hr: oxidation of losartan to Losartan-M1 in hepatocytes | Oxygen + H+ + NADPH + Losartan => H2O + NADP+ + Losartan-M1 | endoplasmic reticulum | 1.14.13.- | CYP2C9 or CYP3A4 | 16029066, 1352222, 18378273
LSTNM1itr | Losartan-M1 [cytosol] <=> Losartan-M1 [endoplasmic reticulum] | several | - | - | -
LSTNM2hr: oxidation of losartan to Losartan-M2 in hepatocytes | Oxygen + H+ + NADPH + Losartan => H2O + NADP+ + Losartan-M2 | endoplasmic reticulum | 1.14.13.- | CYP2C9 or CYP3A4 | 16029066, 1352222, 18378273
LSTNM2itr | Losartan-M2 [cytosol] <=> Losartan-M2 [endoplasmic reticulum] | several | - | - | -
LSTNM5hr: oxidation of losartan to Losartan-M5 in hepatocytes | Oxygen + H+ + NADPH + Losartan => H2O + NADP+ + Losartan-M5 | endoplasmic reticulum | 1.14.13.- | CYP2C9 or CYP3A4 | 16029066, 1352222, 18378273
LSTNM5itr | Losartan-M5 [cytosol] <=> Losartan-M5 [endoplasmic reticulum] | several | - | - | -
LSTNM7hr: glucuronidation of losartan to losartan-M7/Losartan-N2-glucuronide in hepatocytes | Uridine-5'-Diphosphate-Glucuronate + Losartan => Uridine Diphosphate + Losartan-N2-glucuronide / Losartan-M7 | endoplasmic reticulum | 2.4.1.17 | UGT1A1 or UGT1A3 or UGT1A4 or UGT1A7 or UGT1A8 or UGT1A9 or UGT1A10 or UGT2B7 or UGT2B17 | 16029066, 1352222, 18378273
LSTNM7itr | Losartan-N2-glucuronide / Losartan-M7 [endoplasmic reticulum] <=> Losartan-N2-glucuronide / Losartan-M7 [cytosol] | several | - | - | -
LSTNM7TDhc: uptake of Losartan-N2-glucuronide / Losartan-M7 into hepatocytes via diffusion | Losartan-N2-glucuronide / Losartan-M7 [extracellular space] <=> Losartan-N2-glucuronide / Losartan-M7 [cytosol] | several | - | - | 16029066
LSTN1GLUCtev: efflux of Losartan-N1-glucuronide into hepatic vein | Losartan-N1-glucuronide [cytosol] <=> Losartan-N1-glucuronide [extracellular space] | several | - | - | 9918907, 16029066, 9518174, 1352222
LSTNM1tev: efflux of Losartan-M1 into hepatic vein | Losartan-M1 [cytosol] <=> Losartan-M1 [extracellular space] | several | - | - | 9918907, 16029066, 9518174, 1352222
LSTNM2tev: efflux of Losartan-M2 into hepatic vein | Losartan-M2 [cytosol] <=> Losartan-M2 [extracellular space] | several | - | - | 9918907, 16029066, 9518174, 1352222
LSTNM4tev: efflux of Losartan-M4 (glucuronide derivative) into hepatic vein | Losartan-M4 (glucuronide derivative) [cytosol] <=> Losartan-M4 (glucuronide derivative) [extracellular space] | several | - | - | 9918907, 16029066, 9518174, 1352222
LSTNM5tev: efflux of Losartan-M5 into hepatic vein | Losartan-M5 [cytosol] <=> Losartan-M5 [extracellular space] | several | - | - | 9918907, 16029066, 9518174, 1352222
NDERSVteb: efflux of N-desmethyl-rosuvastatin into bile | H2O [cytosol] + ATP [cytosol] + N-desmethyl-rosuvastatin [cytosol] => H+ [cytosol] + ADP [cytosol] + Orthophosphate [cytosol] + N-desmethyl-rosuvastatin [extracellular space] | several | - | ABCG2 | -
NFDtd: uptake of nifedipine into enterocytes | Nifedipine [extracellular space] <=> Nifedipine [cytosol] | several | - | - | -
NFDOXDhc: oxidation of nifepine to nitropyridine metabolite in hepatocytes | NADP+ + Nifedipine => H+ + NADPH + Nitropyridine metabolite of nifedipine | cytosol | - | - | 3203042, 12814972, 3609112
NFDNPYtep: exit of nitropyridine metabolite of nifedipine into portal vein | Nitropyridine metabolite of nifedipine [cytosol] <=> Nitropyridine metabolite of nifedipine [extracellular space] | several | - | - | 3203042
NFDNPYitr | Nitropyridine metabolite of nifedipine [cytosol] <=> Nitropyridine metabolite of nifedipine [endoplasmic reticulum] | several | - | - | -
PTVSTM3eb: efflux of pitavastatin-M3 into bile | H2O [cytosol] + ATP [cytosol] + pitavastatin-M3 [cytosol] => H+ [cytosol] + ADP [cytosol] + Orthophosphate [cytosol] + pitavastatin-M3 [extracellular space] | several | - | ABCG2 | -
RSVLACteb: efflux of rosuvastatin-5S-lactone into bile | H2O [cytosol] + ATP [cytosol] + rosuvastatin-5S-lactone [cytosol] => H+ [cytosol] + ADP [cytosol] + Orthophosphate [cytosol] + rosuvastatin-5S-lactone [extracellular space] | several | - | ABCG2 | -
RSVSPONhc: conversion of lactone to open acid form of rosuvastatin | 2 H2O + rosuvastatin-5S-lactone => 2 H+ + rosuvastatin | cytosol | 3.1.1.81 | PON3 | 14693307, 11256847, 22108655, 11950779, 15801541
TSACGLUCtev: efflux of thiomethyl-sulphoxide-acetaminophen-glucuronide into hepatic vein | H2O [cytosol] + ATP [cytosol] + thiomethyl-sulphoxide-acetaminophen-glucuronide [cytosol] => H+ [cytosol] + ADP [cytosol] + Orthophosphate [cytosol] + thiomethyl-sulphoxide-acetaminophen-glucuronide [extracellular space] | several | - | - | 1026559, 11215692
3OHACMPitr | 3-hydroxy-acetaminophen [cytosol] <=> 3-hydroxy-acetaminophen [endoplasmic reticulum] | several | - | - | -
AM1ACCSitr | AM1Ac (cyclosporine) [cytosol] <=> AM1Ac (cyclosporine) [endoplasmic reticulum] | several | - | - | -